A KEGG ortholog group

[Reactions catalysed]
- (R)-Mevalonate 3,5-bisphosphate <=> Isopentenyl phosphate + CO2 + Orthophosphate (R10781)

[Pathways]
- Terpenoid backbone biosynthesis (map00900)
- Metabolic pathways (map01100)
- Biosynthesis of secondary metabolites (map01110)

[Modules]
- C5 isoprenoid biosynthesis, mevalonate pathway, archaea (M00849)

[Functional classification]
- Enzymes > 4. Lyases > 4.1  Carbon-carbon lyases > 4.1.1  Carboxy-lyases > 4.1.1.110  this ortholog

This ortholog is bisphosphomevalonate decarboxylase.
KEGG ortholog K22813
EC: 4.1.1.110

[Cross-references]
- COG: COG3407

[References]
- Vinokur JM et al. An Adaptation To Life In Acid Through A Novel Mevalonate Pathway. Sci Rep 6:39737 (2016) doi:10.1038/srep39737
